GMP reductase
Rhea reaction RHEA:17185

Enzyme classification: EC 1.7.1.7, GMP reductase
Equation: IMP + NH4(+) + NADP(+) = GMP + NADPH + 2 H(+)
Left side:
- IMP [IMP(2−)]: CHEBI:58053; formula C10H11N4O8P, charge -2; SMILES O=c1[nH]cnc2c1ncn2[C@@H]1O[C@H](COP(=O)([O-])[O-])[C@@H](O)[C@H]1O
- NH4(+) [ammonium]: CHEBI:28938; formula H4N, charge 1; SMILES [NH4+]
- NADP(+) [NADP(3−)]: CHEBI:58349; formula C21H25N7O17P3, charge -3; SMILES NC(=O)c1ccc[n+]([C@@H]2O[C@H](COP(=O)([O-])OP(=O)([O-])OC[C@H]3O[C@@H](n4cnc5c(N)ncnc54)[C@H](OP(=O)([O-])[O-])[C@@H]3O)[C@@H](O)[C@H]2O)c1
Right side:
- GMP [guanosine 5'-monophosphate(2−)]: CHEBI:58115; formula C10H12N5O8P, charge -2; SMILES Nc1nc2c(ncn2[C@@H]2O[C@H](COP(=O)([O-])[O-])[C@@H](O)[C@H]2O)c(=O)[nH]1
- NADPH [NADPH(4−)]: CHEBI:57783; formula C21H26N7O17P3, charge -4; SMILES NC(=O)C1=CN([C@@H]2O[C@H](COP(=O)([O-])OP(=O)([O-])OC[C@H]3O[C@@H](n4cnc5c(N)ncnc54)[C@H](OP(=O)([O-])[O-])[C@@H]3O)[C@@H](O)[C@H]2O)C=CC1
- 2 x H(+) [hydron]: CHEBI:15378; formula H, charge 1; SMILES [H+]
Reaction SMILES (left to right): O=C1NC=NC2=C1N=CN2[C@@H]1O[C@H](COP(=O)([O-])[O-])[C@@H](O)[C@H]1O.[H][N+]([H])([H])[H].NC(=O)C1=CC=C[N+]([C@@H]2O[C@H](COP(=O)([O-])OP(=O)([O-])OC[C@H]3O[C@@H](N4C=NC5=C4N=CN=C5N)[C@H](OP(=O)([O-])[O-])[C@@H]3O)[C@@H](O)[C@H]2O)=C1>>NC1=NC2=C(N=CN2[C@@H]2O[C@H](COP(=O)([O-])[O-])[C@@H](O)[C@H]2O)C(=O)N1.NC(=O)C1=CN([C@@H]2O[C@H](COP(=O)([O-])OP(=O)([O-])OC[C@H]3O[C@@H](N4C=NC5=C4N=CN=C5N)[C@H](OP(=O)([O-])[O-])[C@@H]3O)[C@@H](O)[C@H]2O)C=CC1.[H+].[H+]
Status: approved, chemically balanced.
Gene Ontology function: GO:0003920 GMP reductase activity
Cross-references: EcoCyc GMP-REDUCT-RXN; MetaCyc GMP-REDUCT-RXN; Reactome R-HSA-514604.6; KEGG R01134

Enzymes curated in Swiss-Prot (198 proteins, 196 organisms):
- Homo sapiens (Human): GMPR, GMP reductase 1 (P36959; by sequence model); GMPR2, GMP reductase 2 (Q9P2T1; experimental; PMID:12009299, PMID:16359702, PMID:22037469)
- Leishmania donovani: GMPR, GMP reductase (E9BDA8; experimental; PMID:7159467)
- Leishmania major: GMPR, GMP reductase (Q4QEB3; experimental)
- Mycobacterium tuberculosis (strain ATCC 25618 / H37Rv): guaB1, GMP reductase (P9WKI3; physiological direction right-to-left; experimental; PMID:35338694)
- Mycolicibacterium smegmatis (strain ATCC 700084 / mc(2)155) (Mycobacterium smegmatis): guaB1, GMP reductase (A0QYE8; physiological direction right-to-left; experimental; PMID:35338694)
- Acidovorax ebreus (strain TPSY) (Diaphorobacter sp. (strain TPSY)): guaC, GMP reductase (B9ME75; by sequence model)
- Acidovorax sp. (strain JS42): guaC, GMP reductase (A1WB23; by sequence model)
- Aeromonas hydrophila subsp. hydrophila (strain ATCC 7966 / DSM 30187 / BCRC 13018 / CCUG 14551 / JCM 1027 / KCTC 2358 / NCIMB 9240 / NCTC 8049): guaC, GMP reductase (A0KN65; by sequence model)
- Aeromonas salmonicida (strain A449): guaC, GMP reductase (A4SJY8; by sequence model)
- Albidiferax ferrireducens (strain ATCC BAA-621 / DSM 15236 / T118) (Rhodoferax ferrireducens): guaC, GMP reductase (Q21U05; by sequence model)
- Aliivibrio fischeri (strain ATCC 700601 / ES114) (Vibrio fischeri): guaC, GMP reductase (Q5DZN1; by sequence model)
- Aliivibrio fischeri (strain MJ11) (Vibrio fischeri): guaC, GMP reductase (B5EUG3; by sequence model)
- Aliivibrio salmonicida (strain LFI1238) (Vibrio salmonicida (strain LFI1238)): guaC, GMP reductase (B6ERC3; by sequence model)
- Ascaris suum (Pig roundworm) (Ascaris lumbricoides): GMP reductase (P27442)
- Bacillus anthracis: guaC, GMP reductase (Q81JJ9; by sequence model)
- Bacillus cereus (strain ATCC 10987 / NRS 248): guaC, GMP reductase (Q72WY4; by sequence model)
- Bacillus cereus (strain ATCC 14579 / DSM 31 / CCUG 7414 / JCM 2152 / NBRC 15305 / NCIMB 9373 / NCTC 2599 / NRRL B-3711): guaC, GMP reductase (Q814I1; by sequence model)
- Bacillus cereus (strain ZK / E33L): guaC, GMP reductase (Q630E8; by sequence model)
- Bacillus licheniformis (strain ATCC 14580 / DSM 13 / JCM 2505 / CCUG 7422 / NBRC 12200 / NCIMB 9375 / NCTC 10341 / NRRL NRS-1264 / Gibson 46): guaC, GMP reductase (Q65LF6; by sequence model)
- Bacillus subtilis (strain 168): guaC, GMP reductase (O05269)
- Bacillus thuringiensis (strain Al Hakam): guaC, GMP reductase (A0RLN5; by sequence model)
- Bacillus thuringiensis subsp. konkukian (strain 97-27): guaC, GMP reductase (Q6HAI0; by sequence model)
- Bacillus velezensis (strain DSM 23117 / BGSC 10A6 / LMG 26770 / FZB42) (Bacillus amyloliquefaciens subsp. plantarum): guaC, GMP reductase (A7Z8C3; by sequence model)
- Bos taurus (Bovine): GMPR2, GMP reductase 2 (Q32L93; by sequence model)
- Buchnera aphidicola subsp. Acyrthosiphon pisum (strain 5A): guaC, GMP reductase (B8D903; by sequence model)
- Buchnera aphidicola subsp. Acyrthosiphon pisum (strain APS) (Acyrthosiphon pisum symbiotic bacterium): guaC, GMP reductase (P57300)
- Buchnera aphidicola subsp. Acyrthosiphon pisum (strain Tuc7): guaC, GMP reductase (B8D7A8; by sequence model)
- Buchnera aphidicola subsp. Baizongia pistaciae (strain Bp): guaC, GMP reductase (P59443)
- Buchnera aphidicola subsp. Schizaphis graminum (strain Sg): guaC, GMP reductase (Q8K9U0; by sequence model)
- Caenorhabditis elegans: gmpr-1, GMP reductase (O16294; by sequence model)
- Chromobacterium violaceum (strain ATCC 12472 / DSM 30191 / JCM 1249 / CCUG 213 / NBRC 12614 / NCIMB 9131 / NCTC 9757 / MK): guaC, GMP reductase (Q7NTY1; by sequence model)
- Citrobacter koseri (strain ATCC BAA-895 / CDC 4225-83 / SGSC4696): guaC, GMP reductase (A8ALJ2; by sequence model)
- Clostridium acetobutylicum (strain ATCC 824 / DSM 792 / JCM 1419 / IAM 19013 / LMG 5710 / NBRC 13948 / NRRL B-527 / VKM B-1787 / 2291 / W): guaC, GMP reductase (Q97DK4; by sequence model)
- Delftia acidovorans (strain DSM 14801 / SPH-1): guaC, GMP reductase (A9BNR6; by sequence model)
- Edwardsiella ictaluri (strain 93-146): guaC, GMP reductase (C5B9H0; by sequence model)
- Enterobacter sp. (strain 638): guaC, GMP reductase (A4W6K6; by sequence model)
- Enterococcus faecalis (strain ATCC 700802 / V583): guaC, GMP reductase (Q831S1; by sequence model)
- Escherichia coli (strain 55989 / EAEC): guaC, GMP reductase (B7LFX2; by sequence model)
- Escherichia coli (strain ATCC 8739 / DSM 1576 / NBRC 3972 / NCIMB 8545 / WDCM 00012 / Crooks): guaC, GMP reductase (B1IQN5; by sequence model)
- Escherichia coli (strain K12 / DH10B): guaC, GMP reductase (B1XC80; by sequence model)
- Escherichia coli (strain K12 / MC4100 / BW2952): guaC, GMP reductase (C4ZRJ8; by sequence model)
- Escherichia coli (strain K12): guaC, GMP reductase (P60560)
- Escherichia coli (strain SE11): guaC, GMP reductase (B6HZ81; by sequence model)
- Escherichia coli (strain SMS-3-5 / SECEC): guaC, GMP reductase (B1LG40; by sequence model)
- Escherichia coli (strain UTI89 / UPEC): guaC, GMP reductase (Q1RG92; by sequence model)
- Escherichia coli O127:H6 (strain E2348/69 / EPEC): guaC, GMP reductase (B7UIF3; by sequence model)
- Escherichia coli O139:H28 (strain E24377A / ETEC): guaC, GMP reductase (A7ZHJ5; by sequence model)
- Escherichia coli O157:H7: guaC, GMP reductase (Q8X984; by sequence model)
- Escherichia coli O157:H7 (strain EC4115 / EHEC): guaC, GMP reductase (B5YZD9; by sequence model)
- Escherichia coli O17:K52:H18 (strain UMN026 / ExPEC): guaC, GMP reductase (B7N7X5; by sequence model)
- Escherichia coli O1:K1 / APEC: guaC, GMP reductase (A1A7E7; by sequence model)
- Escherichia coli O45:K1 (strain S88 / ExPEC): guaC, GMP reductase (B7MAM6; by sequence model)
- Escherichia coli O6:H1 (strain CFT073 / ATCC 700928 / UPEC): guaC, GMP reductase (P60561)
- Escherichia coli O6:K15:H31 (strain 536 / UPEC): guaC, GMP reductase (Q0TLN6; by sequence model)
- Escherichia coli O7:K1 (strain IAI39 / ExPEC): guaC, GMP reductase (B7NI65; by sequence model)
- Escherichia coli O8 (strain IAI1): guaC, GMP reductase (B7M145; by sequence model)
- Escherichia coli O81 (strain ED1a): guaC, GMP reductase (B7MNW1; by sequence model)
- Escherichia coli O9:H4 (strain HS): guaC, GMP reductase (A7ZW55; by sequence model)
- Escherichia fergusonii (strain ATCC 35469 / DSM 13698 / CCUG 18766 / IAM 14443 / JCM 21226 / LMG 7866 / NBRC 102419 / NCTC 12128 / CDC 0568-73): guaC, GMP reductase (B7LWQ6; by sequence model)
- Exiguobacterium artemiae (strain DSM 17290 / CCUG 55495 / CIP 109462 / JCM 13490 / 255-15) (Exiguobacterium sibiricum): guaC, GMP reductase (B1YH73; by sequence model)
- Exiguobacterium sp. (strain ATCC BAA-1283 / AT1b): guaC, GMP reductase (C4L088; by sequence model)
- Helicobacter pylori (strain ATCC 700392 / 26695) (Campylobacter pylori): guaC, GMP reductase (O25525; by sequence model)
- Helicobacter pylori (strain DSM 105292 / G27): guaC, GMP reductase (B5Z7L6; by sequence model)
- Helicobacter pylori (strain HPAG1): guaC, GMP reductase (Q1CT17; by sequence model)
- Helicobacter pylori (strain J99 / ATCC 700824) (Campylobacter pylori J99): guaC, GMP reductase (Q9ZKZ2; by sequence model)
- Helicobacter pylori (strain Shi470): guaC, GMP reductase (B2USX4; by sequence model)
- Klebsiella pneumoniae subsp. pneumoniae (strain ATCC 700721 / MGH 78578): guaC, GMP reductase (A6T4P6; by sequence model)
- Klebsiella variicola (strain 342) (Klebsiella pneumoniae): guaC, GMP reductase (B5Y1T3; by sequence model)
- Lacticaseibacillus casei (strain BL23) (Lactobacillus casei): guaC, GMP reductase (B3WCK9; by sequence model)
- Lacticaseibacillus paracasei (strain ATCC 334 / BCRC 17002 / CCUG 31169 / CIP 107868 / KCTC 3260 / NRRL B-441) (Lactobacillus paracasei): guaC, GMP reductase (Q03AR1; by sequence model)
- Lactiplantibacillus plantarum (strain ATCC BAA-793 / NCIMB 8826 / WCFS1) (Lactobacillus plantarum): guaC, GMP reductase (Q88SV5; by sequence model)
- Lactobacillus acidophilus (strain ATCC 700396 / NCK56 / N2 / NCFM): guaC, GMP reductase (Q5FHY3; by sequence model)
- Lactobacillus delbrueckii subsp. bulgaricus (strain ATCC 11842 / DSM 20081 / BCRC 10696 / JCM 1002 / NBRC 13953 / NCIMB 11778 / NCTC 12712 / WDCM 00102 / Lb 14): guaC, GMP reductase (Q1GBV3; by sequence model)
- Lactobacillus delbrueckii subsp. bulgaricus (strain ATCC BAA-365 / Lb-18): guaC, GMP reductase (Q04CB0; by sequence model)
- Lactobacillus gasseri (strain ATCC 33323 / DSM 20243 / BCRC 14619 / CIP 102991 / JCM 1131 / KCTC 3163 / NCIMB 11718 / NCTC 13722 / AM63): guaC, GMP reductase (Q045S8; by sequence model)
- Lactobacillus johnsonii (strain CNCM I-12250 / La1 / NCC 533): guaC, GMP reductase (P60565; by sequence model)
- Lactococcus lactis subsp. cremoris (strain MG1363): guaC, GMP reductase (A2RL29; by sequence model)
- Lactococcus lactis subsp. cremoris (strain SK11): guaC, GMP reductase (Q02Z38; by sequence model)
- Lactococcus lactis subsp. lactis (strain IL1403) (Streptococcus lactis): guaC, GMP reductase (Q9CGF1; by sequence model)
- Latilactobacillus sakei subsp. sakei (strain 23K) (Lactobacillus sakei subsp. sakei): guaC, GMP reductase (Q38YF0; by sequence model)
- Leptothrix cholodnii (strain ATCC 51168 / LMG 8142 / SP-6) (Leptothrix discophora (strain SP-6)): guaC, GMP reductase (B1XWM8; by sequence model)
- Levilactobacillus brevis (strain ATCC 367 / BCRC 12310 / CIP 105137 / JCM 1170 / LMG 11437 / NCIMB 947 / NCTC 947) (Lactobacillus brevis): guaC, GMP reductase (Q03TT0; by sequence model)
- Ligilactobacillus salivarius (strain UCC118) (Lactobacillus salivarius): guaC, GMP reductase (Q1WT04; by sequence model)
- Lysinibacillus sphaericus (strain C3-41): guaC, GMP reductase (B1HNS5; by sequence model)
- Mesoplasma florum (strain ATCC 33453 / NBRC 100688 / NCTC 11704 / L1) (Acholeplasma florum): guaC, GMP reductase (Q6F1U6; by sequence model)
- Mus musculus (Mouse): Gmpr2, GMP reductase 2 (Q99L27; by sequence model); Gmpr, GMP reductase 1 (Q9DCZ1; by sequence model)
- Mycobacterium bovis (strain ATCC BAA-935 / AF2122/97): guaB1, GMP reductase (P65173; physiological direction right-to-left; by sequence model)
- Mycobacterium leprae (strain TN): guaB1, GMP reductase (O32912; physiological direction right-to-left; by sequence model)
- Mycobacterium tuberculosis (strain CDC 1551 / Oshkosh): guaB1, GMP reductase (P9WKI2; physiological direction right-to-left; by sequence model)
- Mycoplasma mycoides subsp. mycoides SC (strain CCUG 32753 / NCTC 10114 / PG1): guaC, GMP reductase (Q6MUI1; by sequence model)
- Oceanobacillus iheyensis (strain DSM 14371 / CIP 107618 / JCM 11309 / KCTC 3954 / HTE831): guaC, GMP reductase (Q8ERJ2; by sequence model)
- Oenococcus oeni (strain ATCC BAA-331 / PSU-1): guaC, GMP reductase (Q04GD9; by sequence model)
- Onchocerca volvulus: gmr-1, GMP reductase (Q9NJD8; by sequence model)
- Paracidovorax citrulli (strain AAC00-1) (Acidovorax citrulli): guaC, GMP reductase (A1TNF7; by sequence model)
- Pediococcus pentosaceus (strain ATCC 25745 / CCUG 21536 / LMG 10740 / 183-1w): guaC, GMP reductase (Q03GJ0; by sequence model)
- Photobacterium profundum (strain SS9): guaC, GMP reductase (Q6LGK4; by sequence model)
- Phytophthora infestans (Potato late blight agent) (Botrytis infestans): GMP reductase (P59075)
- Polaromonas naphthalenivorans (strain CJ2): guaC, GMP reductase (A1VMA8; by sequence model)
- Polaromonas sp. (strain JS666 / ATCC BAA-500): guaC, GMP reductase (Q12CT8; by sequence model)
- Rattus norvegicus (Rat): Gmpr, GMP reductase 1 (Q9Z244; by sequence model)
- Salmonella agona (strain SL483): guaC, GMP reductase (B5F7X8; by sequence model)
- Salmonella arizonae (strain ATCC BAA-731 / CDC346-86 / RSK2980): guaC, GMP reductase (A9MQA3; by sequence model)
- Salmonella choleraesuis (strain SC-B67): guaC, GMP reductase (Q57TB5; by sequence model)
- Salmonella dublin (strain CT_02021853): guaC, GMP reductase (B5FI86; by sequence model)
- Salmonella enteritidis PT4 (strain P125109): guaC, GMP reductase (B5R2N9; by sequence model)
- Salmonella gallinarum (strain 287/91 / NCTC 13346): guaC, GMP reductase (B5RH79; by sequence model)
- Salmonella heidelberg (strain SL476): guaC, GMP reductase (B4TJA0; by sequence model)
- Salmonella newport (strain SL254): guaC, GMP reductase (B4SU63; by sequence model)
- Salmonella paratyphi A (strain AKU_12601): guaC, GMP reductase (B5BLD7; by sequence model)
- Salmonella paratyphi A (strain ATCC 9150 / SARB42): guaC, GMP reductase (Q5PDH8; by sequence model)
- Salmonella paratyphi B (strain ATCC BAA-1250 / SPB7): guaC, GMP reductase (A9MZN3; by sequence model)
- Salmonella paratyphi C (strain RKS4594): guaC, GMP reductase (C0Q5K1; by sequence model)
- Salmonella schwarzengrund (strain CVM19633): guaC, GMP reductase (B4TXJ0; by sequence model)
- Salmonella typhi: guaC, GMP reductase (Q8Z9F9; by sequence model)
- Salmonella typhimurium (strain LT2 / SGSC1412 / ATCC 700720): guaC, GMP reductase (Q8ZRT5; by sequence model)
- Serratia proteamaculans (strain 568): guaC, GMP reductase (A8G9U1; by sequence model)
- Shewanella halifaxensis (strain HAW-EB4): guaC, GMP reductase (B0TQE1; by sequence model)
- Shewanella pealeana (strain ATCC 700345 / ANG-SQ1): guaC, GMP reductase (A8HAF6; by sequence model)
- Shigella boydii serotype 18 (strain CDC 3083-94 / BS512): guaC, GMP reductase (B2U2A9; by sequence model)
- Shigella boydii serotype 4 (strain Sb227): guaC, GMP reductase (Q326D1; by sequence model)
- Shigella dysenteriae serotype 1 (strain Sd197): guaC, GMP reductase (Q32JY8; by sequence model)
- Shigella flexneri: guaC, GMP reductase (Q83SM9; by sequence model)
- Shigella flexneri serotype 5b (strain 8401): guaC, GMP reductase (Q0T894; by sequence model)
- Shigella sonnei (strain Ss046): guaC, GMP reductase (Q3Z5Q5; by sequence model)
- Shouchella clausii (strain KSM-K16) (Alkalihalobacillus clausii): guaC, GMP reductase (Q5WD10; by sequence model)
- Staphylococcus aureus (strain COL): guaC, GMP reductase (Q5HG83; by sequence model)
- Staphylococcus aureus (strain JH1): guaC, GMP reductase (A6U1F7; by sequence model)
- Staphylococcus aureus (strain JH9): guaC, GMP reductase (A5ISL9; by sequence model)
- Staphylococcus aureus (strain MRSA252): guaC, GMP reductase (Q6GH69; by sequence model)
- Staphylococcus aureus (strain MSSA476): guaC, GMP reductase (Q6G9M1; by sequence model)
- Staphylococcus aureus (strain MW2): guaC, GMP reductase (P60564; by sequence model)
- Staphylococcus aureus (strain Mu3 / ATCC 700698): guaC, GMP reductase (A7X1Z1; by sequence model)
- Staphylococcus aureus (strain Mu50 / ATCC 700699): guaC, GMP reductase (P60562; by sequence model)
- Staphylococcus aureus (strain N315): guaC, GMP reductase (P60563; by sequence model)
- Staphylococcus aureus (strain NCTC 8325 / PS 47): guaC, GMP reductase (Q2FYU4; by sequence model)
- Staphylococcus aureus (strain Newman): guaC, GMP reductase (A6QGN9; by sequence model)
- Staphylococcus aureus (strain USA300): guaC, GMP reductase (Q2FH96; by sequence model)
- Staphylococcus aureus (strain bovine RF122 / ET3-1): guaC, GMP reductase (Q2YXS9; by sequence model)
- Staphylococcus carnosus (strain TM300): guaC, GMP reductase (B9DP67; by sequence model)
- Staphylococcus epidermidis (strain ATCC 12228 / FDA PCI 1200): guaC, GMP reductase (Q8CPC9; by sequence model)
- Staphylococcus epidermidis (strain ATCC 35984 / DSM 28319 / BCRC 17069 / CCUG 31568 / BM 3577 / RP62A): guaC, GMP reductase (Q5HPK5; by sequence model)
- Staphylococcus haemolyticus (strain JCSC1435): guaC, GMP reductase (Q4L646; by sequence model)
- Staphylococcus saprophyticus subsp. saprophyticus (strain ATCC 15305 / DSM 20229 / NCIMB 8711 / NCTC 7292 / S-41): guaC, GMP reductase (Q49XD2; by sequence model)
- Streptococcus agalactiae serotype III (strain NEM316): guaC, GMP reductase (Q8E578; by sequence model)
- Streptococcus agalactiae serotype Ia (strain ATCC 27591 / A909 / CDC SS700): guaC, GMP reductase (Q3K110; by sequence model)
- Streptococcus agalactiae serotype V (strain ATCC BAA-611 / 2603 V/R): guaC, GMP reductase (Q8DZL4; by sequence model)
- Streptococcus equi subsp. equi (strain 4047): guaC, GMP reductase (C0MAM1; by sequence model)
- Streptococcus equi subsp. zooepidemicus (strain H70): guaC, GMP reductase (C0MF02; by sequence model)
- Streptococcus gordonii (strain Challis / ATCC 35105 / BCRC 15272 / CH1 / DL1 / V288): guaC, GMP reductase (A8AXD6; by sequence model)
- Streptococcus pneumoniae (strain 70585): guaC, GMP reductase (C1C7M7; by sequence model)
- Streptococcus pneumoniae (strain ATCC 700669 / Spain 23F-1): guaC, GMP reductase (B8ZJR9; by sequence model)
- Streptococcus pneumoniae (strain ATCC BAA-255 / R6): guaC, GMP reductase (Q8DPJ7; by sequence model)
- Streptococcus pneumoniae (strain CGSP14): guaC, GMP reductase (B2IPN4; by sequence model)
- Streptococcus pneumoniae (strain Hungary19A-6): guaC, GMP reductase (B1IC44; by sequence model)
- Streptococcus pneumoniae (strain JJA): guaC, GMP reductase (C1CEK5; by sequence model)
- Streptococcus pneumoniae (strain P1031): guaC, GMP reductase (C1CKY8; by sequence model)
- Streptococcus pneumoniae (strain Taiwan19F-14): guaC, GMP reductase (C1CR55; by sequence model)
- Streptococcus pneumoniae serotype 19F (strain G54): guaC, GMP reductase (B5E4Y3; by sequence model)
- Streptococcus pneumoniae serotype 2 (strain D39 / NCTC 7466): guaC, GMP reductase (Q04K71; by sequence model)
- Streptococcus pneumoniae serotype 4 (strain ATCC BAA-334 / TIGR4): guaC, GMP reductase (Q97QG5; by sequence model)
- Streptococcus pyogenes serotype M1: guaC, GMP reductase (Q99ZQ1; by sequence model)
- Streptococcus pyogenes serotype M12 (strain MGAS2096): guaC, GMP reductase (Q1JBS5; by sequence model)
- Streptococcus pyogenes serotype M12 (strain MGAS9429): guaC, GMP reductase (Q1JLQ8; by sequence model)
- Streptococcus pyogenes serotype M18 (strain MGAS8232): guaC, GMP reductase (Q8P129; by sequence model)
- Streptococcus pyogenes serotype M2 (strain MGAS10270): guaC, GMP reductase (Q1JGV8; by sequence model)
- Streptococcus pyogenes serotype M28 (strain MGAS6180): guaC, GMP reductase (Q48TL6; by sequence model)
- Streptococcus pyogenes serotype M3 (strain ATCC BAA-595 / MGAS315): guaC, GMP reductase (P0DB90; by sequence model)
- Streptococcus pyogenes serotype M3 (strain SSI-1): guaC, GMP reductase (P0DB91; by sequence model)
- Streptococcus pyogenes serotype M4 (strain MGAS10750): guaC, GMP reductase (Q1J6M7; by sequence model)
- Streptococcus pyogenes serotype M49 (strain NZ131): guaC, GMP reductase (B5XLI1; by sequence model)
- Streptococcus pyogenes serotype M5 (strain Manfredo): guaC, GMP reductase (A2REI5; by sequence model)
- Streptococcus pyogenes serotype M6 (strain ATCC BAA-946 / MGAS10394): guaC, GMP reductase (Q5XC75; by sequence model)
- Streptococcus suis (strain 05ZYH33): guaC, GMP reductase (A4VUJ2; by sequence model)
- Streptococcus suis (strain 98HAH33): guaC, GMP reductase (A4W0T4; by sequence model)
- Streptococcus uberis (strain ATCC BAA-854 / 0140J): guaC, GMP reductase (B9DS39; by sequence model)
- Tolumonas auensis (strain DSM 9187 / NBRC 110442 / TA 4): guaC, GMP reductase (C4LAB3; by sequence model)
- Variovorax paradoxus (strain S110): guaC, GMP reductase (C5CT60; by sequence model)
- Verminephrobacter eiseniae (strain EF01-2): guaC, GMP reductase (A1WIJ3; by sequence model)
- Vibrio atlanticus (strain LGP32) (Vibrio splendidus (strain Mel32)): guaC, GMP reductase (B7VS90; by sequence model)
- Vibrio campbellii (strain ATCC BAA-1116): guaC, GMP reductase (A7N204; by sequence model)
- Vibrio cholerae serotype O1 (strain ATCC 39315 / El Tor Inaba N16961): guaC, GMP reductase (Q9KMW9; by sequence model)
- Vibrio cholerae serotype O1 (strain ATCC 39541 / Classical Ogawa 395 / O395): guaC, GMP reductase (A5EYL9; by sequence model)
- Vibrio cholerae serotype O1 (strain M66-2): guaC, GMP reductase (C3LUL9; by sequence model)
- Vibrio parahaemolyticus serotype O3:K6 (strain RIMD 2210633): guaC, GMP reductase (Q87H06; by sequence model)
- Vibrio vulnificus (strain CMCP6): guaC, GMP reductase (Q8D632; by sequence model)
- Vibrio vulnificus (strain YJ016): guaC, GMP reductase (Q7MD57; by sequence model)
- Yersinia enterocolitica serotype O:8 / biotype 1B (strain NCTC 13174 / 8081): guaC, GMP reductase (A1JJK8; by sequence model)
- Yersinia pestis: guaC, GMP reductase (Q8ZBI2; by sequence model)
- Yersinia pestis (strain Pestoides F): guaC, GMP reductase (A4TPS6; by sequence model)
- Yersinia pestis bv. Antiqua (strain Angola): guaC, GMP reductase (A9R1J4; by sequence model)
- Yersinia pestis bv. Antiqua (strain Antiqua): guaC, GMP reductase (Q1C3T0; by sequence model)
- Yersinia pestis bv. Antiqua (strain Nepal516): guaC, GMP reductase (Q1CLY8; by sequence model)
- Yersinia pseudotuberculosis serotype I (strain IP32953): guaC, GMP reductase (Q66EJ0; by sequence model)
- Yersinia pseudotuberculosis serotype IB (strain PB1/+): guaC, GMP reductase (B2K4G3; by sequence model)
- Yersinia pseudotuberculosis serotype O:1b (strain IP 31758): guaC, GMP reductase (A7FM52; by sequence model)
- Yersinia pseudotuberculosis serotype O:3 (strain YPIII): guaC, GMP reductase (B1JK64; by sequence model)

Literature: PMID:22037469, PMID:16359702, PMID:12009299, PMID:29547266, PMID:27613871, PMID:7159467
